Ortholog: growth arrest and DNA-damage-inducible protein
KEGG ortholog K04402
Symbol: GADD45

Pathways:
* MAPK signaling pathway (map04010)
* NF-kappa B signaling pathway (map04064)
* FoxO signaling pathway (map04068)
* Cell cycle (map04110)
* p53 signaling pathway (map04115)
* Apoptosis (map04210)
* Cellular senescence (map04218)
* Epstein-Barr virus infection (map05169)
* Pathways in cancer (map05200)
* Transcriptional misregulation in cancer (map05202)
* Colorectal cancer (map05210)
* Pancreatic cancer (map05212)
* Endometrial cancer (map05213)
* Glioma (map05214)
* Thyroid cancer (map05216)
* Basal cell carcinoma (map05217)
* Melanoma (map05218)
* Chronic myeloid leukemia (map05220)
* Small cell lung cancer (map05222)
* Non-small cell lung cancer (map05223)
* Breast cancer (map05224)
* Hepatocellular carcinoma (map05225)
* Gastric cancer (map05226)

Functional classification:
* KEGG Orthology (KO) > Brite Hierarchies > Protein families: genetic information processing > Chromosome and associated proteins
* Chromosome and associated proteins > Eukaryotic type > Centrosome formation proteins > Centrosome duplication proteins > Other centrosome duplication proteins
* Chromosome and associated proteins > Eukaryotic type > Sister chromatid separation proteins > Aurora kinases > Regulators of Aurora kinases

Genes in model organisms:
* Homo sapiens (human): GADD45G, GADD45A, GADD45B
* Mus musculus (house mouse): Gadd45a, Gadd45b, Gadd45g
* Drosophila melanogaster (fruit fly): Gadd45
* Rattus norvegicus (rat): Gadd45a, Gadd45g, Gadd45b
* Danio rerio (zebrafish): gadd45aa, gadd45ga, gadd45ba, gadd45gb.1, gadd45ab, gadd45bb

References:
* Wang X et al. Genetic interactions between Brca1 and Gadd45a in centrosome duplication, genetic stability, and neural tube closure. J Biol Chem 279:29606-14 (2004) doi:10.1074/jbc.M312279200
* Shao S et al. Gadd45a interacts with aurora-A and inhibits its kinase activity. J Biol Chem 281:28943-50 (2006) doi:10.1074/jbc.M600235200
* Ying J et al. The stress-responsive gene GADD45G is a functional tumor suppressor, with its response to environmental stresses frequently disrupted epigenetically in multiple tumors. Clin Cancer Res 11:6442-9 (2005) doi:10.1158/1078-0432.CCR-05-0267
* Hollander MC et al. Analysis of the mammalian gadd45 gene and its response to DNA damage. J Biol Chem 268:24385-93 (1993) PMID:8226988
* Papathanasiou MA et al. Induction by ionizing radiation of the gadd45 gene in cultured human cells: lack of mediation by protein kinase C. Mol Cell Biol 11:1009-16 (1991) PMID:1990262
